IMP biosynthesis via de novo pathway in Yersinia pseudotuberculosis serotype IB (strain PB1/+)

Class: Purine metabolism

Sub-pathway: 5-amino-1-(5-phospho-D-ribosyl)imidazole-4-carboxamide from 5-amino-1-(5-phospho-D-ribosyl)imidazole-4-carboxylate
Step 1 of 2: Phosphoribosylaminoimidazole-succinocarboxamide synthase, gene purC (YPTS_2887), UniProt B2K993, EC 6.3.2.6
  5-amino-1-(5-phospho-D-ribosyl)imidazole-4-carboxylate + L-aspartate + ATP = (2S)-2-[5-amino-1-(5-phospho-beta-D-ribosyl)imidazole-4-carboxamido]succinate + ADP + phosphate + 2 H(+) [RHEA:22628]
  Evidence for the pathway: by sequence model

Sub-pathway: 5-formamido-1-(5-phospho-D-ribosyl)imidazole-4-carboxamide from 5-amino-1-(5-phospho-D-ribosyl)imidazole-4-carboxamide (10-formyl THF route)
Step 1 of 1: Bifunctional purine biosynthesis protein PurH, gene purH (YPTS_0321), UniProt B2K130, EC 2.1.2.3, 3.5.4.10
  (6R)-10-formyltetrahydrofolate + 5-amino-1-(5-phospho-beta-D-ribosyl)imidazole-4-carboxamide = 5-formamido-1-(5-phospho-D-ribosyl)imidazole-4-carboxamide + (6S)-5,6,7,8-tetrahydrofolate [RHEA:22192]
  IMP + H2O = 5-formamido-1-(5-phospho-D-ribosyl)imidazole-4-carboxamide [RHEA:18445]
  Evidence for the pathway: by sequence model

Sub-pathway: IMP from 5-formamido-1-(5-phospho-D-ribosyl)imidazole-4-carboxamide
Step 1 of 1: Bifunctional purine biosynthesis protein PurH, gene purH (YPTS_0321), UniProt B2K130, EC 2.1.2.3, 3.5.4.10
  (6R)-10-formyltetrahydrofolate + 5-amino-1-(5-phospho-beta-D-ribosyl)imidazole-4-carboxamide = 5-formamido-1-(5-phospho-D-ribosyl)imidazole-4-carboxamide + (6S)-5,6,7,8-tetrahydrofolate [RHEA:22192]
  IMP + H2O = 5-formamido-1-(5-phospho-D-ribosyl)imidazole-4-carboxamide [RHEA:18445]
  Evidence for the pathway: by sequence model

Sub-pathway: N(2)-formyl-N(1)-(5-phospho-D-ribosyl)glycinamide from N(1)-(5-phospho-D-ribosyl)glycinamide (formate route)
Step 1 of 1: Formate-dependent phosphoribosylglycinamide formyltransferase, gene purT (YPTS_1775), UniProt B2K0H3, EC 6.3.1.21
  N(1)-(5-phospho-beta-D-ribosyl)glycinamide + formate + ATP => N(2)-formyl-N(1)-(5-phospho-beta-D-ribosyl)glycinamide + ADP + phosphate + H(+) [RHEA:24829]
  Function: Involved in the de novo purine biosynthesis. Catalyzes the transfer of formate to 5-phospho-ribosyl-glycinamide (GAR), producing 5-phospho-ribosyl-N-formylglycinamide (FGAR). Formate is provided by PurU via hydrolysis of 10-formyl-tetrahydrofolate.
  Evidence for the pathway: by sequence model

Sub-pathway: 5-amino-1-(5-phospho-D-ribosyl)imidazole from N(2)-formyl-N(1)-(5-phospho-D-ribosyl)glycinamide
Step 2 of 2: Phosphoribosylformylglycinamidine cyclo-ligase, gene purM (YPTS_2900), UniProt B2K9K0, EC 6.3.3.1
  2-formamido-N(1)-(5-O-phospho-beta-D-ribosyl)acetamidine + ATP = 5-amino-1-(5-phospho-beta-D-ribosyl)imidazole + ADP + phosphate + H(+) [RHEA:23032]
  Location: Cytoplasm
  Evidence for the pathway: by sequence model
